# Sinigrin
KEGG compound C08427
Also called: 2-Propenyl glucosinolate; Allylglucosinolate

[Properties]
  Formula: C10H17NO9S2
  Exact mass: 359.0345
  Mol weight: 359.38

[Pathways]
  Glucosinolate biosynthesis (map00966)
  Biosynthesis of secondary metabolites (map01110)

[Classification]
  Phytochemical compounds > Amino acid related compounds > Glucosinolates > Glucosinolates derived from methionine
  Glycosides > S-glycosides

[Cross-references]
  CAS: 3952-98-5
  PubChem: 10622
  ChEBI: 181353 79317 9162
  KNApSAcK: C00001488
  J-GLOBAL: J9.587G
